RAB36 (RAB36, member RAS oncogene family)
Signalling relations curated in SPIKE. Organism: Homo sapiens.

Member of: Rab GTPases (family)